MNXR107760: orsellinate carboxy-lyase

Reaction: CO2 (MNXM13) + orcinol (MNXM2145) = H(+) (MNXM1) + orsellinate (MNXM2411)
Mass and charge balanced.
Compounds:
- CO2 (MNXM13; chebi:16526), CO2, charge 0, SMILES O=C=O
- orcinol (MNXM2145; chebi:16536), C7H8O2, charge 0, SMILES CC1=CC(O)=CC(O)=C1
- H(+) (MNXM1; mnx:PROTON), H, charge 1, SMILES [H+]
- orsellinate (MNXM2411; chebi:16162), C8H7O4, charge -1, SMILES CC1=CC(O)=CC(O)=C1C(=O)[O-]
EC numbers: 4.1.1.58 (orsellinate decarboxylase)

The same reaction in each source database:
- KEGG R02831 (orsellinate carboxy-lyase): Orsellinate <=> Orcinol + CO2
- MetaCyc ORSELLINATE-DECARBOXYLASE-RXN: orsellinate + H+ => orcinol + CO2
- Rhea 16733: orsellinate + H(+) = orcinol + CO2
- ModelSEED rxn02032 (Orsellinate carboxy-lyase; 2,4-dihydroxy-6-methylbenzoate carboxy-lyase (orcinol-forming); R02831; orsellinate carboxy-lyase; orsellinate decarboxylase): H+ + Orsellinate = CO2 + Orcinol
